The Stress-inducible Transmembrane Protein (TMPIT) Family (TC 1.A.119)
============================================================

Transporter Classification Database family. Class 1: Channels/Pores; subclass 1.A: α-Type Channels.

A drought stress-inducible putative membrane protein was cloned from root tissue of wild emmer wheat. TMPIT1, is a member of the widespread but uncharacterised TMPIT (transmembrane protein inducible by TNF-α) family. The TdicTMPIT1 gene is upregulated on drought stress in drought-tolerant wild emmer wheat, but not in a drought-sensitive accession or in cultivated durum wheat. The TdicTMPIT1 product is a membrane protein with four transmembrane helices.

Human Tmem120A and Tmem120B, nuclear membrane proteins, are found in fat cells, and both are induced during 3T3-L1 adipocyte differentiation. Knockdown of one or the other protein alters expression of several genes required for adipocyte differentiation. The double knockdown increased the strength of the effects, reducing, for example, Glut4 levels by 95% upon pharmacologically induced differentiation. The TMEM120A and B fat-specific nuclear envelope transmembrane proteins may play a contributory role in the tissue-specific pathologies (Batrakou et al. 2015).

Mechanotransduction, the conversion of mechanical stimuli into electrical signals, is a fundamental process underlying essential physiological functions such as touch and pain sensing, hearing, and proprioception. Beaulieu-Laroche et al. 2020 reported the identification of TACAN (Tmem120A), an ion channel involved in sensing mechanical pain. TACAN is expressed in a subset of nociceptors, and its heterologous expression increases mechanically evoked currents in cell lines. Purification and reconstitution of TACAN in synthetic lipids generates a functional ion channel. A nociceptor-specific inducible knockout of TACAN decreases the mechanosensitivity of nociceptors and reduces behavioral responses to painful mechanical stimuli but not to thermal or touch stimuli. Beaulieu-Laroche et al. 2020 proposed that TACAN is an ion channel that contributes to sensing mechanical pain.

The generalized transport reaction catalyzed by members of the TMPIT family is:

ions (out) ⇋ ions (in)